Signaling modules responsible for autophagy-lysosome pathway in the adult
Protein breakdown in muscle wasting: Role of autophagy-lysosome and ubiquitin-proteasome. Marco Sandri. Int J Biochem Cell Biol. 2013 Oct;45(10):2121-2129. PMC3775123, F1

Signaling modules responsible for autophagy-lysosome pathway in the adult. The different modules are: autophagosome formation, selective autophagic removal of mitochondria, autophagosome docking and fusion with lysosome and new lysosome formation. Each module is controlled by different pathways and factors. The dotted lines point to mechanisms that are not yet known.

Automatic matches of the figure's words to Homo sapiens gene names (unchecked): MUL1, BNIP3, BNIP3L, ATG3, ATG7, ATG10, GABARAP, ATG12, ATG5, PINK1, EPG5, TFEB
Automatic matches of the figure's words to Mus musculus gene names (unchecked): Mul1, Bnip3, Bnip3l, Atg3, Atg7, Atg10, Gabarap, Atg12, Atg5, Pink1, Epg5, Tfeb
